A lipid-related gene of Rattus norvegicus (LIPID MAPS Proteome Database).

EC Number: 2.7.1.151
Summary: involved in the synthesis of inositol 1,4,5-trisphosphate and an inositol pyrophosphate [RGD, Feb 2006]
Catalytic Activity: 2 ATP + 1D-myo-inositol 1,4,5-trisphosphate = 2 ADP + 1D-myo-inositol 1,3,4,5,6-pentakisphosphate.
Function: Inositol phosphate kinase with a broad substrate specificity. Has a preference for inositol 1,4,5-trisphosphate (Ins(1,4,5)P3) and inositol 1,3,4,6-tetrakisphosphate (Ins(1,3,4,6)P4) (By similarity)
Similarity: Belongs to the inositol phosphokinase (IPK) family
Subcellular Location: Nucleus .
Tissue Specificity: Highly expressed in kidney, and at lower levels in hippocampus, brain cortex, cerebellum, heart and lung
KEGG pathways: Inositol phosphate metabolism
Reactome pathways: Inositol phosphate metabolism; Metabolism; Synthesis of IPs in the nucleus
GO function: ATP binding (IEA); inositol-1,4,5-trisphosphate 3-kinase activity (IEA); inositol-1,4,5-trisphosphate 6-kinase activity (IEA); inositol tetrakisphosphate 3-kinase activity (IEA)
GO process: inositol phosphate biosynthetic process (IEA); neural tube formation (IEA)
GO component: nucleus (IEA)
Domains: Inositol polyphosphate kinase

Together, these records describe Ipmk, inositol polyphosphate multikinase (Rattus norvegicus).